Pathway figure: Isotopic labeling of U13C-glucose through glycolysis, hexosamine biosynthetic pathway, TCA cycle, and glutaminolysis
Paper: Targeted Metabolomic Methods for 13C Stable Isotope Labeling with Uniformly Labeled Glucose and Glutamine Using Liquid Chromatography-Tandem Mass Spectrometry (LC-MS/MS). Erin Q. Jennings, et al. J Proteome Res. 2025 Dec 05;24(12). PMC12704460, F1
Automatic matches of the figure's words to Homo sapiens gene names (unchecked): GPI, NAGK, ALDOA, ALDOC, ALDOB, GAPDH, CS, PC, UAP1, GLS, ACLY, FH, GSS

Caption: White circles represent natural isotope (12C) carbons. Yellow circles represent heavy labeled (13C) carbons and heavy labeled carbons entering the TCA cycle via citrate synthase (CS). Purple circles represent heavy carbons (13C) entering the TCA cycle through pyruvate carboxylase (PC)
